MNXR104621: Succintate transport via proton symport (3 H)

Reaction: 3 PMF [side 1] + succinate [side 1] = 3 PMF [side 2] + succinate [side 2]
Mass and charge balanced. Transport between compartments.
Compounds:
- PMF (MNXM01; mnx:PMF), H, charge 1, SMILES [H+]
- succinate (MNXM25; chebi:30031), C4H4O4, charge -2, SMILES O=C([O-])CCC(=O)[O-]

The same reaction in each source database:
- BiGG SUCCt2_3 (Succintate transport via proton symport (3 H)): 3 H+ [cytosol] + Succinate [cytosol] = 3 H+ [extracellular] + Succinate [extracellular]
- BiGG SUCCt2_3pp (Succintate transport via proton symport (3 H) (periplasm)): 3 H+ [cytosol] + Succinate [cytosol] = 3 H+ [periplasm] + Succinate [periplasm]
- MetaCyc TRANS-RXN-300 (succinate:proton symport): succinate [inside] + 3 H+ [inside] <=> succinate [outside] + 3 H+ [outside]
- ModelSEED rxn10157 (Succintate transport via proton symport (3 H); SUCCt2_3): Succinate [outside] + 3 H+ [outside] = Succinate [inside] + 3 H+ [inside]
- ModelSEED rxn39059 (Succintate transport via proton symport (3 H) (periplasm); SUCCt2_3pp; Succintate transport via proton symport (3 H)): Succinate [outside] + 3 H+ [outside] = Succinate [inside] + 3 H+ [inside]
- VMH SUCCt2_3: 3 h [extracellular] + Succinate [extracellular] => 3 h [cytosol] + Succinate [cytosol]
- VMH SUCCt2_3pp: 3 h [periplasm] + Succinate [periplasm] => 3 h [cytosol] + Succinate [cytosol]
- VMH SUCCt2_3r: 3 h [extracellular] + Succinate [extracellular] => 3 h [cytosol] + Succinate [cytosol]
